Reaction: NAD+ + Cyclopentanol <-> NADH + H+ + Cyclopentanone (SABIO-RK)
KEGG Reaction: R02553
MetaNetX Reaction: MNXR107575
Rhea Reaction: 11729
MetaCyc Reaction: CYCLOPENTANOL-DEHYDROGENASE-RXN